Regulon: PunR regulon
Species: Escherichia coli K-12 MG1655
Database: RegulonDB 14.5
Description: PunR, formerly named YdhB, regulates a gene involved in the purine transport process in the presence of adenosine . This protein belongs to the LysR family HTH type of transcriptional regulators . It appears to recognize and bind to a palindromic DNA binding motif of 23 bp . The punR gene is located in the genome in an inverted position from its target gene . This arrangement in the genome appears to be conserved in other proteobacteria . A punR knockout mutant reduces cellular growth under nitrogen-limiting conditions . Genome-wide PunR binding sites were determined in vivo by chromatin immunoprecipitation method combined with lambda exonuclease digestion (ChIP-exo) in glucose M9 minimal medium .
Encoded by: punR
Also called: PunR; putative LysR family DNA-binding transcriptional regulator YdhB; YdhB
Active forms: PunR
Regulator type: transcription factor
Targets: 1 genes (1 activated, 0 repressed, 0 both)
Site symmetry: inverted-repeat
Sequences: binding site in capitals, flanks in lower case

Regulated transcription units and genes:
- punC: punC, purine nucleoside transporter PunC
    activator, site ccacatagtcTGCCTGCAAAATTTTTGAAACCAgtcatcaaat at -97.0 from the first gene; confirmed evidence (a person inferred or reviewed a computer inference of sequence function based on similarity to a consensus sequence.; high-throughput genomic selex-chip evidence; binding of purified proteins; high-throughput rna-seq evidence). PMID 34413462
